Equation: an alpha-Kdo-(2->8)-alpha-Kdo-(2->4)-alpha-Kdo-(2->6)-lipid IVA + CMP-3-deoxy-beta-D-manno-octulosonate = an alpha-Kdo-(2->8)-[alpha-Kdo-(2->4)]-alpha-Kdo-(2->4)-alpha-Kdo-(2->6)-lipid IVA + CMP + H(+)
Participants:
- an alpha-Kdo-(2->8)-alpha-Kdo-(2->4)-alpha-Kdo-(2->6)-lipid IVA [a (Kdo)3-lipid IVA(7−)]: CHEBI:192708; formula C48H67N2O44P2R4, charge -7; SMILES *[C@@H](O)CC(=O)N[C@H]1[C@H](OC[C@H]2O[C@H](OP(=O)([O-])[O-])[C@H](NC(=O)C[C@@H](*)O)[C@@H](OC(=O)C[C@@H](*)O)[C@@H]2O)O[C@H](CO[C@]2(C(=O)[O-])C[C@@H](O[C@]3(C(=O)[O-])C[C@@H](O)[C@@H](O)[C@@H]([C@H](O)CO[C@]4(C(=O)[O-])C[C@@H](O)[C@@H](O)[C@@H]([C@H](O)CO)O4)O3)[C@@H](O)[C@@H]([C@H](O)CO)O2)[C@@H](OP(=O)([O-])[O-])[C@@H]1OC(=O)C[C@@H](*)O
- CMP-3-deoxy-beta-D-manno-octulosonate [CMP-3-deoxy-β-D-manno-octulosonate(2−)]: CHEBI:85987; formula C17H24N3O15P, charge -2; SMILES Nc1ccn([C@@H]2O[C@H](COP(=O)([O-])O[C@@]3(C(=O)[O-])C[C@@H](O)[C@@H](O)[C@@H]([C@H](O)CO)O3)[C@@H](O)[C@H]2O)c(=O)n1
- an alpha-Kdo-(2->8)-[alpha-Kdo-(2->4)]-alpha-Kdo-(2->4)-alpha-Kdo-(2->6)-lipid IVA [an α-Kdo-(2→8)-[α-Kdo-(2→4)]-α-Kdo-(2→4)-α-Kdo-(2→6)-lipid IVA(8−)]: CHEBI:193024; formula C56H78N2O51P2R4, charge -8; SMILES *[C@@H](O)CC(=O)N[C@H]1[C@H](OC[C@H]2O[C@H](OP(=O)([O-])[O-])[C@H](NC(=O)C[C@@H](*)O)[C@@H](OC(=O)C[C@@H](*)O)[C@@H]2O)O[C@H](CO[C@]2(C(=O)[O-])C[C@@H](O[C@]3(C(=O)[O-])C[C@@H](O[C@]4(C(=O)[O-])C[C@@H](O)[C@@H](O)[C@@H]([C@H](O)CO)O4)[C@@H](O)[C@@H]([C@H](O)CO[C@]4(C(=O)[O-])C[C@@H](O)[C@@H](O)[C@@H]([C@H](O)CO)O4)O3)[C@@H](O)[C@@H]([C@H](O)CO)O2)[C@@H](OP(=O)([O-])[O-])[C@@H]1OC(=O)C[C@@H](*)O
- CMP [cytidine 5'-monophosphate(2−)]: CHEBI:60377; formula C9H12N3O8P, charge -2; SMILES Nc1ccn([C@@H]2O[C@H](COP(=O)([O-])[O-])[C@@H](O)[C@H]2O)c(=O)n1
- H(+) [hydron]: CHEBI:15378; formula H, charge 1; SMILES [H+]
Reaction SMILES (left to right): *[C@@H](O)CC(=O)N[C@H]1[C@H](OC[C@H]2O[C@H](OP(=O)([O-])[O-])[C@H](NC(=O)C[C@@H](*)O)[C@@H](OC(=O)C[C@@H](*)O)[C@@H]2O)O[C@H](CO[C@]2(C(=O)[O-])C[C@@H](O[C@]3(C(=O)[O-])C[C@@H](O)[C@@H](O)[C@@H]([C@H](O)CO[C@]4(C(=O)[O-])C[C@@H](O)[C@@H](O)[C@@H]([C@H](O)CO)O4)O3)[C@@H](O)[C@@H]([C@H](O)CO)O2)[C@@H](OP(=O)([O-])[O-])[C@@H]1OC(=O)C[C@@H](*)O.[H][C@]1([C@H](O)CO)O[C@](OP(=O)([O-])OC[C@H]2O[C@@H](N3C=CC(N)=NC3=O)[C@H](O)[C@@H]2O)(C(=O)[O-])C[C@@H](O)[C@H]1O>>*[C@@H](O)CC(=O)N[C@H]1[C@H](OC[C@H]2O[C@H](OP(=O)([O-])[O-])[C@H](NC(=O)C[C@@H](*)O)[C@@H](OC(=O)C[C@@H](*)O)[C@@H]2O)O[C@H](CO[C@]2(C(=O)[O-])C[C@@H](O[C@]3(C(=O)[O-])C[C@@H](O[C@]4(C(=O)[O-])C[C@@H](O)[C@@H](O)[C@@]([H])([C@H](O)CO)O4)[C@@H](O)[C@@]([H])([C@H](O)CO[C@]4(C(=O)[O-])C[C@@H](O)[C@@H](O)[C@@]([H])([C@H](O)CO)O4)O3)[C@@H](O)[C@@]([H])([C@H](O)CO)O2)[C@@H](OP(=O)([O-])[O-])[C@@H]1OC(=O)C[C@@H](*)O.NC1=NC(=O)N([C@@H]2O[C@H](COP(=O)([O-])[O-])[C@@H](O)[C@H]2O)C=C1.[H+]
Status: approved, chemically balanced.
General form of 1 reaction(s):
- alpha-Kdo-(2->8)-alpha-Kdo-(2->4)-alpha-Kdo-(2->6)-lipid IVA (E. coli) + CMP-3-deoxy-beta-D-manno-octulosonate = alpha-Kdo-(2->8)-[alpha-Kdo-(2->4)]-alpha-Kdo-(2->4)-alpha-Kdo-(2->6)-lipid IVA + CMP + H(+) (RHEA:28158)

Literature: PMID:7744029, PMID:10951204

Enzyme classification: EC 2.4.99.15, (Kdo)3-lipid IVA (2-4) 3-deoxy-D-manno-octulosonic acid transferase
Rhea entry RHEA:73827.
